Reaction catalysed:
- limonin + 2 H2O = limonoate + 2 H(+)
Rhea reactions: limonin + 2 H2O = limonoate + 2 H(+) (RHEA:10896)

This is EC 3.1.1.36, limonin-D-ring-lactonase.
Class: Hydrolases (EC 3.-.-.-) > Acting on ester bonds (EC 3.1.-.-) > Carboxylic ester hydrolases (EC 3.1.1.-)
Comments:
- Limonoate is a triterpenoid.
